# UDP-D-galactose + Lactosylceramide <=> UDP + Globotriaosylceramide
KEGG reaction R05960

Equation:
UDP-D-galactose + Lactosylceramide <=> UDP + Globotriaosylceramide

Pathways:
Glycosphingolipid biosynthesis - globo and isoglobo series (map00603)
Metabolic pathways (map01100)

Modules:
Glycosphingolipid biosynthesis, globo-series, LacCer => Gb4Cer (M00068)

Enzymes:
lactosylceramide 4-alpha-galactosyltransferase (EC 2.4.1.228)

Orthologs:
lactosylceramide 4-alpha-galactosyltransferase (A4GALT, K01988): human A4GALT; Arabidopsis AT1G61050, AT2G38150, AT2G38152, AT3G09020, AT5G01250

Comment:
Same as: R03486
